MNXR99995: UDPGal-chondroitin acetylgalactosaminyltransferase I, Golgi

Reaction: UDP-N-acetyl-alpha-D-galactosamine + Chondroitin sulfate/heparan sulfate linkage region (GlcA-(Gal)2-Xyl-L-Ser (protein)) = UDP + Chondroitin sulfate precursor (GalNAc-GlcA-(Gal)2-Xyl-L-Ser (protein))
Not balanced or not checked.
Compounds:
- UDP-N-acetyl-alpha-D-galactosamine (MNXM1100890; chebi:67138), C17H25N3O17P2, charge -2, SMILES CC(=O)N[C@H]1[C@@H](OP(=O)([O-])OP(=O)([O-])OC[C@H]2O[C@@H](N3C=CC(=O)NC3=O)[C@H](O)[C@@H]2O)O[C@H](CO)[C@H](O)[C@@H]1O
- Chondroitin sulfate/heparan sulfate linkage region (GlcA-(Gal)2-Xyl-L-Ser (protein)) (MNXM147451; biggM:cs_hs_linkage)
- UDP (MNXM1102128; chebi:58223), C9H11N2O12P2, charge -3, SMILES O=C1C=CN([C@@H]2O[C@H](COP(=O)([O-])OP(=O)([O-])[O-])[C@@H](O)[C@H]2O)C(=O)N1
- Chondroitin sulfate precursor (GalNAc-GlcA-(Gal)2-Xyl-L-Ser (protein)) (MNXM8416; biggM:cs_pre)

The same reaction in each source database:
- BiGG GALNACT1g (UDPGal-chondroitin acetylgalactosaminyltransferase I, Golgi): H+ + Chondroitin sulfate precursor (GalNAc-GlcA-(Gal)2-Xyl-L-Ser (protein)) + UDP C9H11N2O12P2 = Chondroitin sulfate/heparan sulfate linkage region (GlcA-(Gal)2-Xyl-L-Ser (protein)) + UDP-N-acetyl-D-galactosamine
